SAA1 promotes ulcerative colitis by directly activating the TLR4/NFKB/NLRP3 signaling pathway
SAA1 Promotes Ulcerative Colitis and Activating Colonic TLR4/NF-κB/NLRP3 Signaling Pathway. Peixuan Zhu, et al. Inflammation. 2025 Jun 17;48(6). PMC12722397, F7

SAA1 promotes ulcerative colitis by directly activating the TLR4/NF-κB/NLRP3 signaling pathway. The mechanisms by which SAA1 exacerbates the progression of UC involve the activation of the TLR4/NF-κB signaling pathway, promotion of NLRP3 inflammasome activation, induction of TNF-α, IFN-γ, IL- 6 and other pro-inflammatory cytokines, as well as facilitation in inflammatory microenvironment formation. (The diagram was created with FigDraw)

Candidate Homo sapiens genes, from OCR of the figure and alias matching: SAA1, TLR4, NLRP3, MICE
